MNXR170707: reaction in the MetaNetX namespace

Reaction: (5-chloro-1H-pyrrole-2-carbonyl)-[peptidyl-carrier protein] (MNXM1090906) + FADH2 (MNXM1105762) + O2 (MNXM735438) + chloride (MNXM735978) = (4,5-dichloro-1H-pyrrole-2-carbonyl)-[peptidyl-carrier protein] (MNXM1090907) + FAD (MNXM1364149) + 2 H2O (WATER)
Not balanced or not checked.
Compounds:
- (5-chloro-1H-pyrrole-2-carbonyl)-[peptidyl-carrier protein] (MNXM1090906; rheaG:14497)
- FADH2 (MNXM1105762; chebi:58307), C27H33N9O15P2, charge -2, SMILES CC1=CC2=C(C=C1C)N(C[C@H](O)[C@H](O)[C@H](O)COP(=O)([O-])OP(=O)([O-])OC[C@H]1O[C@@H](N3C=NC4=C3N=CN=C4N)[C@H](O)[C@@H]1O)C1=C(N2)C(=O)NC(=O)N1
- O2 (MNXM735438; chebi:15379), O2, charge 0, SMILES O=O
- chloride (MNXM735978; chebi:17996), Cl, charge -1, SMILES [Cl-]
- (4,5-dichloro-1H-pyrrole-2-carbonyl)-[peptidyl-carrier protein] (MNXM1090907; rheaG:14498)
- FAD (MNXM1364149; chebi:57692), C27H33N9O15P2, charge 0, SMILES CC1=CC2=C(C=C1C)N(C[C@H](O)[C@H](O)[C@H](O)COP(=O)(O)OP(=O)(O)OC[C@H]1O[C@@H](N3C=NC4=C3N=CN=C4N)[C@H](O)[C@@H]1O)C1=NC(=O)NC(=O)C1=N2
- H2O (WATER; mnx:WATER), H2O, charge 0, SMILES [H]O[H]

The same reaction in each source database:
- Rhea 56388: (5-chloro-1H-pyrrole-2-carbonyl)-[peptidyl-carrier protein] + FADH2 + chloride + O2 = (4,5-dichloro-1H-pyrrole-2-carbonyl)-[peptidyl-carrier protein] + FAD + 2 H2O
